Cephalothin
Rattus norvegicus, Comparative Toxicogenomics Database, MeSH D002512

Interactions in context:
- Cephalothin binds to and results in decreased activity of SLC25A20 protein (PMID 18452908)
- Cephalothin inhibits the reaction [SLC25A20 protein results in increased transport of Carnitine] (PMID 18452908)

Effects on cell and tissue processes:
- Catechin inhibits the reaction [Cephalothin results in increased membrane lipid catabolic process], in Kidney Cortex (PMID 17581687)
- Cephalothin results in increased membrane lipid catabolic process, in Kidney Cortex (PMID 17581687)
- Vitamin E inhibits the reaction [Cephalothin results in increased membrane lipid catabolic process], in Kidney Cortex (PMID 17581687)
